Adam1a (MGI:MGI:2429504)
GO-CAM causal activity model. Organism: Mus musculus.

Annotated activities:
- Adam1a acts causally upstream of or within binding of sperm to zona pellucida [PMID 15194697]
- Adam1a has protein binding; input Adam2 [PMID 15194697]
Other statements:
- Adam1a (located in membrane raft) [PMID 15194697]